Organism: Homo sapiens

Complexes listed under this subunit:
[this subunit], RAB3GAP2 [PDB, hu.MAP3; PDB:8vyb]

Subunit: RAB3GAP1